Relations between molecules in a Homo sapiens pathway from PathBank.
The pairs below are inferred automatically from reactions and complexes. Any citations are for those, not for the pair itself.

Each of ABCC8, KCND2, KCNE2, KCNH2, KCNIP2 catalyses a step that precedes the step catalysed by ATP1A1, ATP1A2, ATP1A3, ATP1A4, ATP1B1, ATP1B2, ATP1B3, FXYD2 [PMID 2430951, 2477373, 2559024, 2838329, 8798450, 8918259 and 64 more].
ALG10B catalyses a step that precedes the step catalysed by ATP1A1, ATP1A2, ATP1A3, ATP1A4, ATP1B1, ATP1B2, ATP1B3, FXYD2.
Each of ATP1A1, ATP1A2, ATP1A3, ATP1A4, ATP1B1, ATP1B2, ATP1B3, FXYD2 catalyses a step that precedes the step catalysed by CHRNA4, CHRNB2, SCN10A, SCN1B, SCN5A [PMID 1309946, 1325650, 2430951, 2477373, 2559024, 2838329 and 51 more]; SNTA1, SNTB1, SNTB2.
Each of CHRNA4, CHRNB2 catalyses a step that precedes the step catalysed by ATP1A1, ATP1A2, ATP1A3, ATP1A4, ATP1B1, ATP1B2, ATP1B3, FXYD2 [PMID 1309946, 1325650, 2430951, 2477373, 2559024, 2838329 and 51 more].
Each of ABCC8, KCND2, KCNE2, KCNH2, KCNIP2 controls transport of the chemical potassium(1+) [PMID 9023774, 9230439, 9452476, 9831708, 10025409, 10219239 and 51 more].
ALG10B controls transport of the chemical potassium(1+).
Each of CACNA1A, CACNB1, GRIN1, GRIN2A, ORAI1 controls transport of the chemical calcium(2+) [PMID 1309948, 2457808, 2844759, 5961668, 6218823, 8107964 and 49 more].
Each of CACNA1C, CACNA2D2 controls transport of the chemical calcium(2+) [PMID 1309948, 2457808, 2844759, 5961668, 6218823, 7641683 and 63 more].
Each of CACNA1G, CACNA1H, GRIN3A, KCNQ2, KCNQ3, KCNQ4, KCNQ5 controls transport of the chemical calcium(2+).
Each of CHRNA4, CHRNB2 controls transport of the chemical sodium(1+) [PMID 1309946, 1325650, 7720699, 8626462, 8987816, 9037075 and 38 more]; potassium(1+); calcium(2+) [PMID 1309948, 2457808, 2844759, 5961668, 6218823, 8107964 and 49 more].
Each of SCN10A, SCN1B, SCN5A controls transport of the chemical sodium(1+) [PMID 1309946, 1325650, 7720699, 8626462, 8987816, 9037075 and 38 more].
Each of SNTA1, SNTB1, SNTB2 controls transport of the chemical sodium(1+).
Found in complexes with one another: ATP1A1, ATP1A2, ATP1A3, ATP1A4, ATP1B1, ATP1B2, ATP1B3, FXYD2 [PMID 14681455, 18075585, 19542013, 21228272, 25772291, 35803952 and 1 more].
Found in complexes with one another: CACNA1A, CACNA2D2, CACNB1.
Found in complexes with one another: GRIN1, GRIN2A, GRIN3A [PMID 14681455, 18184566, 19793963, 22246434, 24386575, 25556790 and 1 more].
Found in complexes with one another: CHRNA4, CHRNB2 [PMID 12202488].
Found in complexes with one another: KCND2, KCNIP2 [PMID 11747815, 14681455].
Found in complexes with one another: SCN10A, SCN1B.

Genes (36): ABCC8, ALG10B, ATP1A1, ATP1A2, ATP1A3, ATP1A4, ATP1B1, ATP1B2, ATP1B3, CACNA1A, CACNA1C, CACNA1G, CACNA1H, CACNA2D2, CACNB1, CHRNA4, CHRNB2, FXYD2, GRIN1, GRIN2A, GRIN3A, KCND2, KCNE2, KCNH2, KCNIP2, KCNQ2, KCNQ3, KCNQ4, KCNQ5, ORAI1, SCN10A, SCN1B, SCN5A, SNTA1, SNTB1, SNTB2
Small molecules (3): calcium(2+); potassium(1+); sodium(1+)

Pathway: Naloxone Action Pathway